Left side:
- GDP-alpha-D-lincosamide [GDP-α-D-lincosamide(1−)]: CHEBI:229681; formula C18H29N6O16P2, charge -1; SMILES C[C@@H](O)[C@@H]([NH3+])[C@H]1O[C@H](OP(=O)([O-])OP(=O)([O-])OC[C@H]2O[C@@H](n3cnc4c(=O)[nH]c(N)nc43)[C@H](O)[C@@H]2O)[C@H](O)[C@@H](O)[C@H]1O
- ergothioneine [ergothioneine(1+)]: CHEBI:134344; formula C9H16N3O2S, charge 1; SMILES C[N+](C)(C)[C@@H](Cc1c[nH]c(S)[nH+]1)C(=O)[O-]
Right side:
- ergothioneyl-alpha-D-lincosamide [ergothioneyl-α-D-lincosamide(+1)]: CHEBI:229682; formula C17H31N4O7S, charge 1; SMILES C[C@@H](O)[C@@H]([NH3+])[C@H]1O[C@H](Sc2nc(C[C@@H](C(=O)[O-])[N+](C)(C)C)c[nH]2)[C@H](O)[C@@H](O)[C@H]1O
- GDP [GDP(3−)]: CHEBI:58189; formula C10H12N5O11P2, charge -3; SMILES Nc1nc2c(ncn2[C@@H]2O[C@H](COP(=O)([O-])OP(=O)([O-])[O-])[C@@H](O)[C@H]2O)c(=O)[nH]1
- 2 x H(+) [hydron]: CHEBI:15378; formula H, charge 1; SMILES [H+]
Reaction SMILES (left to right): C[C@@H](O)[C@@H]([NH3+])[C@H]1O[C@H](OP(=O)([O-])OP(=O)([O-])OC[C@H]2O[C@@H](N3/C=N\C4=C3N=C(N)NC4=O)[C@H](O)[C@@H]2O)[C@H](O)[C@@H](O)[C@H]1O.C[N+](C)(C)[C@@H](CC1=CNC(S)=[NH+]1)C(=O)[O-]>>C[C@@H](O)[C@@H]([NH3+])[C@H]1O[C@H](SC2=NC(C[C@@H](C(=O)[O-])[N+](C)(C)C)=CN2)[C@H](O)[C@@H](O)[C@H]1O.NC1=NC2=C(N=CN2[C@@H]2O[C@H](COP(=O)([O-])OP(=O)([O-])[O-])[C@@H](O)[C@H]2O)C(=O)N1.[H+].[H+]
Status: approved, chemically balanced.

Literature: PMID:25607359

These participants make up RHEA:79223: GDP-alpha-D-lincosamide + ergothioneine = ergothioneyl-alpha-D-lincosamide + GDP + 2 H(+)
Cross-references: MetaCyc RXN-21211
